Gemcitabine pathway extracted from PharmGkb database
Reconstruction and analysis of circRNA-miRNA-mRNA network in the pathology of cervical cancer. Yuexiong Yi, et al. Oncol Rep. 2019 Apr;41(4):2209-2225. PMC6412533, F10

Gemcitabine pathway extracted from PharmGkb database. Gemcitabine could exert its therapeutic effect by acting on RRM2, RRM1 and RRM2B. dFdu, 2′,2′-difluorodeoxyuridine; dFdUMP, dFdU monophosphate; NDP, nucleoside diphosphates; dNDP, deoxy-ribonucleoside diphosphate; dNTP, deoxy-ribonucleoside triphosphate.

Text mining of the figure suggests these Homo sapiens genes: SLC29A1, SLC29A2, SLC28A1, SLC28A3, CDA, DCTD, RRM2, RRM1, CMPK1
